Protein lipoylation via endogenous pathway in Parastagonospora nodorum (strain SN15 / ATCC MYA-4574 / FGSC 10173) (Glume blotch fungus) (Phaeosphaeria nodorum)

Class: Protein modification

Sub-pathway: protein N(6)-(lipoyl)lysine from octanoyl-[acyl-carrier-protein]
Step 2 of 2: Lipoyl synthase, mitochondrial, gene SNOG_00270, UniProt Q0V6U4, EC 2.8.1.8
  [[Fe-S] cluster scaffold protein carrying a second [4Fe-4S](2+) cluster] + N(6)-octanoyl-L-lysyl-[protein] + 2 oxidized [2Fe-2S]-[ferredoxin] + 2 S-adenosyl-L-methionine + 4 H(+) = [[Fe-S] cluster scaffold protein] + N(6)-[(R)-dihydrolipoyl]-L-lysyl-[protein] + 4 Fe(3+) + 2 hydrogen sulfide + 2 5'-deoxyadenosine + 2 L-methionine + 2 reduced [2Fe-2S]-[ferredoxin] [RHEA:16585]
  Cofactors: [4Fe-4S] cluster
  Location: Mitochondrion
  Evidence for the pathway: by sequence model
